Organism: Pseudomonas aeruginosa PAO1
Location: Cytoplasmic
General function: oxidation-reduction process
Specific function: oxidoreductase activity

Protein: probable oxidoreductase (PA1028)